A biosynthetic gene cluster
Organism: Penicillium expansum (NCBI taxon 27334)
Biosynthetic class: PKS
Locus: JQFY01000175.1, positions 120403-167646
Annotation: completeness unknown, quality questionable.

Genes, in cluster order
PEXP_030460 (KGO40470.1; 463 aa, - strand): FAD linked oxidase, N-terminal. predicted role: biosynthetic, additional
PEXP_030470 (KGO40471.1; 454 aa, + strand): Pyridoxal phosphate-dependent decarboxylase. predicted role: biosynthetic, additional; domain order Beta_elim_lyase
PEXP_030480 (KGO40472.1; 495 aa, - strand): Cytochrome P450. predicted role: biosynthetic, additional; domains p450
PEXP_030490 (KGO40473.1; 465 aa, + strand): Catalase, mono-functional, heme-containing
PEXP_030500 (KGO40474.1; 276 aa, - strand): Methyltransferase type 11. predicted role: biosynthetic, additional; domain order oMT
PEXP_030510 (KGO40475.1; 453 aa, + strand): Aromatic prenyltransferase, DMATS type. predicted role: biosynthetic; domains dmat
PEXP_030520 (KGO40476.1; 481 aa, - strand): AMP-dependent synthetase/ligase. predicted role: biosynthetic, additional; domain order AMP-binding
PEXP_030530 (KGO40477.1; 242 aa, - strand): Serine hydrolase FSH
PEXP_030540 (KGO40478.1; 2363 aa, + strand): Acyl transferase/acyl hydrolase/lysophospholipase. predicted role: biosynthetic; domain order PKS_KS(Iterative-KS) - PKS_AT - PKS_DH - PKS_ER - PKS_KR - PKS_PP
PEXP_030550 (KGO40479.1; 333 aa, - strand): Phytanoyl-CoA dioxygenase. predicted role: biosynthetic, additional; domains PhyH
PEXP_030560 (KGO40480.1; 466 aa, - strand): Transferase. predicted role: biosynthetic, additional; domains Transferase
PEXP_030570 (KGO40481.1; 482 aa, - strand): Major facilitator superfamily domain, general substrate transporter. predicted role: transport
PEXP_030580 (KGO40482.1; 359 aa, + strand): Taurine catabolism dioxygenase TauD/TfdA. predicted role: biosynthetic, additional; domain order TauD
PEXP_030590 (KGO40483.1; 953 aa, - strand): Aldolase-type TIM barrel
PEXP_030600 (KGO40484.1; 518 aa, - strand): Major facilitator superfamily domain, general substrate transporter. predicted role: transport
PEXP_030610 (KGO40485.1; 370 aa, + strand): Taurine catabolism dioxygenase TauD/TfdA. predicted role: biosynthetic, additional; domain order TauD

References: PMID 25571861, PMID 26963294

This cluster makes communesin A, communesin B, communesin C, communesin D and 3 more (MIBiG BGC0001205).

Compounds
communesin A: C28H32N4O2, 456.2525 Da; SMILES [H][C@]12NC3=CC=CC=C3[C@@]34CCN(C(C)=O)[C@]3([H])N3CC[C@]14C1=C(C=CC=C1[C@H]3C1OC1(C)C)N2C; database ids npatlas:NPA08864, pubchem:56930994
communesin B: C32H36N4O2, 508.2838 Da; SMILES [H][C@]12NC3=CC=CC=C3[C@@]34CCN(C(=O)\C=C\C=C\C)[C@]3([H])N3CC[C@]14C1=C(C=CC=C1[C@H]3C1OC1(C)C)N2C; database ids npatlas:NPA08621, pubchem:44575539
communesin C: C32H34N4O3, 522.2631 Da; SMILES [H][C@@]1(OC1(C)C)[C@@]1([H])N2CC[C@]34C5=C1C=CC=C5N(C=O)[C@@]3([H])NC1=C(C=CC=C1)[C@]41CCN(C(=O)\C=C\C=C\C)[C@]21[H]; database ids npatlas:NPA011755, pubchem:44575538
communesin D: C32H34N4O3, 522.2631 Da; SMILES C\C=C\C=C\C(=O)N1CC[C@@]23[C@@H]1N1CC[C@@]22[C@@H](NC4=C3C=CC=C4)N(C=O)C3=CC=CC([C@@H]1[C@@H]1OC1(C)C)=C23; database ids npatlas:NPA014294
communesin E: C28H32N4O, 440.2576 Da; SMILES CN1[C@@H]2NC3=CC=CC=C3[C@]34CCN([C@H]3N3CC[C@@]24C2=C1C=CC=C2[C@@H]3C=C(C)C)C(C)=O; database ids npatlas:NPA082
communesin G: C29H34N4O2, 470.2682 Da; SMILES [H][C@]1(OC1(C)C)[C@]1([H])N2CC[C@@]34C5=C(C=CC=C15)N(C)[C@]3([H])NC1=CC=CC=C1[C@@]41CCN(C(=O)CC)[C@@]21[H]; database ids npatlas:NPA011156, pubchem:24741372
communesin H: C30H36N4O2, 484.2838 Da; SMILES [H][C@]1(OC1(C)C)[C@]1([H])N2CC[C@@]34C5=C(C=CC=C15)N(C)[C@]3([H])NC1=CC=CC=C1[C@@]41CCN(C(=O)CCC)[C@@]21[H]; database ids npatlas:NPA08504, pubchem:11476943